Mustard Gas (part 1 of 2)
Homo sapiens, Comparative Toxicogenomics Database, MeSH D009151

Mustard Gas results in increased expression of mRNA:
- ABHD8, ACTA2, AKR1B10, ALDH1A3, ALDH3A1, AMTN, ANKRA2, ANKRD1, APH1B, ARHGEF3, ARL14, ATF3, ATOSA, BEX1, BEX2, BIRC3, BTG1, C12orf76, C1orf74, CA2, CABYR, CAPN12, CAPNS2, CAVIN2, CCDC9B, CCK, CCL20, CCNA1, CD68, CDKN1A, CDKN2B, CEACAM1, CEL, CGN, CHMP5, CKB, CLDN1, CLDN7, CLIP3, CLTRN, COXFA4L3, CPA4, CRABP2, CRB3, CRYAB, CRYBG2, CSF2, CST6, CTXN1, CXCL16, CXCL2, CYB5R1, CYP1A1, CYP2S1, CYSRT1, DBNDD1, DDIT3, DEFB1, DHDH, DHRS3, DKK4, DSC2, DUSP1, DUSP10, DUSP14, EDN1, EFNA1, ELF3, ELL3, EPPK1, FBXO32, FLNC, FNBP1L, FOLR1, FUT3, GALK1, GAMT, GAST, GBP1, GDF15, GDPD3, GJB4, GLIPR1, GPRC5A, GPX2, GRHL3, H2AC18, H2AC19, H2AC20, H2BC5, HCLS1, HERC5, HES2, HES5, HNMT, HSD11B1, HYAL1, IFI27, IFI6, IFIT1, IFIT2, IFIT3, IGFL1, IL13RA2, IL1R2, IL33R, IL1RN, IL23A, IL24, IL32, IL36G, IRF6, IRF9, ISG15, ISG20, ISYNA1, KPNA7, KRT15, KRT16, KRT16P2, KRT16P3, KRT34, KRT6B, KRT75, KRT80, KRT81, KRT9, KYNU, LBH, LCE1A, LCE1B, LCE1D, LCE3D, LCP1, LGALSL, LMTK3, LRATD2, LY96, MAP1LC3A, MR1, MX1, MYBPHL, MYO6, NUPR1, OASL, OSBPL7, OXSR1, P4HTM, PDLIM7, PHLDA3 (PMID 25102026)
- PLA2G10, PLA2G3, PLAAT4, PMAIP1, PPP1R14A, PPP1R15A, PRDM1, PRODH, PROM2, PSG4, PTGES, QPCT, RAB11FIP1, RAB24, RAB25, RAET1G, REC8, REEP2, RFX5, RGS2, RNASE7, RND3, RNF144B, RPS27L, RRAD, RRM2B, S100A4, S100P, SDCBP2, SECISBP2L, SELENOM, SEMA3B, SERPINB2, SERPINB7, SERTAD1, SESN1, SLAMF9, SLC25A24, SLC2A12, SLC44A2, SLC44A4, SLC46A3, SLC49A4, SNORA12, SPRR2A, SPRR2D, SPRR2F, SRPX2, STAT2, SUGCT, SUN3, TENT5A, TENT5B, TGM1, TLCD1, TM7SF2, TMEM125, TMEM79, TNFAIP3, TP53INP1, TRIML2, TRNP1, TSPAN10, TUFT1, TYMSOS, UPK1B, UPK2, VASN, WFDC21P, ZP3, ZSWIM8 (PMID 25102026)
- BGLAP, CASP1, CCL1, CDK7, CDKN2A, COL3A1, CREG1, CTSK, EXO1, GADD45G, IL26, ITGA2, MDM2, PMS1, SPARC, SPP1, TGFA, TIMP1, TNFSF13, XPA, XRCC2 (PMID 33491125)
- CCND2, CNGA1, GADD45A, GNPDA1, MRPS18B, NCKAP1, MT-ND3, NPM1, PSMD6, RPL27A, RPS12, SUMO2, TOMM20 (PMID 12884408)
- CCN2, FAS, FASLG, HBEGF (PMID 16173061)
- IVL, KRT1, LORICRIN (PMID 21524694)
- IL1B, IL6 (PMID 17524151)
- CXCL8 (PMID 10593592)
- MMP9 (PMID 18809459)
- TNF (PMID 15868479)

Mustard Gas results in decreased expression of mRNA:
- ACD, ADCY3, AHNAK, ANLN, ARB2A, ASPM, AURKA, AURKB, BIRC5, BLM, BORA, BUB1, C19orf48P, CCNA2, CCNB1, CCNB2, CCNF, CDC20, CDC25A, CDC25B, CDC25C, CDC7, CDCA2, CDCA3, CDCA4, CDCA5, CDCA7, CDCA8, CDK1, CDKN3, CENPA, CENPE, CENPU, CEP15, CEP55, CHCHD6, CKAP2L, CKS1B, CKS2, CLCC1, CMSS1, COL8A1, COLGALT1, COMMD10, DDIAS, DEK, DEPDC1, DEPDC1B, DIAPH2, DKC1, DLGAP5, DLL1, DNAJC9, DSCC1, ERVMER34-1, EXOSC2, EXOSC9, FABP5, FAF1, RUMY2, RUMY4, SACK1D, FANCD2, FARS2, FBXO5, FEN1, FIGNL1, FJX1, FOXM1, FST, GALNT18, GINS2, GJB2, GMNN, GPSM2, GTSE1, H2AZ1, H4C3, HAUS8, HJURP, HMGB2, HMGN2, HMGN2P41, HMMR, HNRNPA0, HNRNPAB, HSPA8, HSPA8P5, HTRA1, HYLS1, IMMP2L, KCNMA1, KCTD14, KIF11, KIF14, KIF20A, KIF20B, KIF22, KIF23, KIF2C, KIF4A, KIFC1, KPNA2, LRBA, LRMDA, LRP8, LRR1, LYAR, MAD2L1, MCM10, MCM2, MCM3, MCM4, MCM5, MCM6, MELK, MIS18A, MIS18BP1, MIX23, MND1, MNS1, MSH6, MSRA, NCAPD2, NCAPD3, NCAPG, NDC80, NEIL3, NEK2, NOP56, NTM, NUSAP1, ODC1, OIP5, PAGR1, PAICS, PARP1, PARPBP, PBK, PFAS, PIMREG, PLK1, PLK4, POLD1, POLE2, POLQ, PPAT, PPIH, PRC1, PRIM1 (PMID 25102026)
- PRR11, PSRC1, RACGAP1, RAD51AP1, RAD54L, RANBP1, RFC3, RFC4, RFC5, RNLS, RRM1, RRM2, RRS1, SAPCD2, SKA1, SKP2, SLC16A9, SLC29A1, SLFN11, SMC4, SMYD3, SND1, SPC24, SPC25, SRSF2, STIL, STX8, SUV39H1, TACC3, TFDP1, TMEM109, TMEM97, TOP2A, TPX2, TRA2B, TRAPPC9, TRIP13, TRMT5, TROAP, TTK, TXNDC5, UBE2C, UBE2T, UHRF1, UNG, VEGFC, VRK1, WDR4 (PMID 25102026)
- ACTB, BARD1, BRCA1, BRIP1, CDK2, CDKN2C, CHEK1, EZR, H2AX, RAD51, RBL1, TAGLN, XAB2 (PMID 33491125)
- CETN2, CHST15, ENO1, GFOD1, KRT14, MCL1, MIF, NBN, OXSR1, PELO, POP1 (PMID 12884408)
- CSF3R, FGFR3, IL10RA, IL1B, IL4R, IL6R, IL9, IL9R, KDR, NGF, NTF3 (PMID 16173061)
- NOS2 (PMID 17964119)

Mustard Gas results in increased phosphorylation of protein:
- AAK1, AHNAK, ARHGAP12, ARHGAP21, BCLAF1, CANX, CCAR2, CCDC86, CTNNA1, CTNND1, DKC1, DNAJC2, EEF2K, EIF2A, EIF4G1, EIF5B, EPB41L1, EPPK1, EPS8L2, SACK1H, GIGYF2, GTF2F1, HACD3, HDGF, HSPB1, HUWE1, ILF3, IRF2BPL, KPNA3, KRT19, KRT5, LARP1, LMNA, LRRC8C, MCM3, MDC1, MFAP1, MICA, MYO18A, NAP1L4, NDRG2, NECTIN1, NSUN2, NUCKS1, PDHA2, PKP3, PLEC, PPP1R13L, PPP6R3, PRKAR2A, PROM2, PRRC2C, RANBP3, RB1, RBM10, RBM39, RPLP1, RPS6, RPS6KA1, SCAF1, SDAD1, SF1, SF3B2, SLC4A1AP, SLK, SMARCC1, SNRNP70, SPAG9, SQSTM1, SRRM1, SRRM2, SRSF9, SSRP1, ST13, TJP2, TMPO, TNK1, TP53, TP53BP1, TRA2A, TRIP10, YJU2 (PMID 19845377)
- ATM, CHEK1, CHEK2 (PMID 22119920)
- MAP2K3, MAP2K6 (PMID 15251176)
- CDK1 (PMID 25448276)
- H2AX (PMID 20435105)
- LIG1 (PMID 16906506)
- RELA (PMID 22036725)

Mustard Gas results in increased expression of protein:
- CXCL8, IL1B, IL6, TNF (PMID 10025362)
- CASP3, CYCS, FADD (PMID 19748996)
- CCL11, CCL5, IL5 (PMID 17620002)
- CCL2, CCL3, CCL4 (PMID 17720292)
- KRT1, KRT10, TP53 (PMID 11428642)
- CDKN2A, TNFRSF11B (PMID 33491125)
- CSF2, CSF3 (PMID 17894541)
- FAS, FASLG (PMID 12482751)
- IVL, LORICRIN (PMID 21524694)
- ACHE (PMID 17229443)
- C3 (PMID 15953574)
- CALM1 (PMID 16935404)
- CD93 (PMID 11428648)
- EGF (PMID 17266442)
- GAL (PMID 28818580)
- GAPDH (PMID 23827652)
- IL1A (PMID 8603935)
- NOS2 (PMID 17524151)
- SOD2 (PMID 29129815)
- TGFB1 (PMID 15286001)

Mustard Gas results in increased secretion of protein:
- CCL2, CCL21, CCL25, CCL26, CCL7, CCL8, CEACAM1, CFD, CSF1R, CXCL1, CXCL10, CXCL12, CXCL5, IL10RA, IL15, IL3, IL6ST, IL7, INHBA, MIF, MMP10, MMP2, NCAM1, SPP1, TNFRSF1A, TNFSF13B (PMID 33491125)
- CXCL8, IL6 (PMID 12753408)
- IL1B (PMID 23851002)
- MMP9 (PMID 18809459)
- TNF (PMID 22036725)

Mustard Gas results in increased alkylation of protein:
- FN1, KRT14, KRT16, KRT17, KRT5, KRT6B, LAMA1, LGALS7, SFN (PMID 18342354)
- ALB (PMID 10458705)
- CKB (PMID 33635393)
- TRPA1 (PMID 36371551)

Mustard Gas results in decreased expression of protein:
- BCL2, FN1 (PMID 11428642)
- ITGA6, LAMA5 (PMID 12880345)
- ITGB4, KRT14 (PMID 11428621)
- LAMC2 (PMID 9504665)
- NBN (PMID 29217481)
- NOS2 (PMID 17964119)
- PCNA (PMID 21524694)
- TYR (PMID 31785464)

Mustard Gas results in increased activity of protein:
- CASP3, CASP6, CASP7, CASP9 (PMID 12482751)
- CASP2, CASP8 (PMID 16738803)
- ACHE (PMID 17229443)
- LIG1 (PMID 11428624)
- TRPA1 (PMID 27738742)

Mustard Gas results in increased cleavage of protein:
- DFFA, KRT1, LMNA (PMID 12482751)
- CASP7, CASP9 (PMID 20435105)
- CASP3 (PMID 38172301)
- PARP1 (PMID 11886524)

Mustard Gas affects the expression of protein:
- DCT, TYRP1 (PMID 31785464)
- CXCL8 (PMID 19748996)
- IL1B (PMID 11428645)
- IL6 (PMID 11766126)
- KRT14 (PMID 12880345)
- SOD2 (PMID 29129815)

Mustard Gas affects the expression of mRNA:
- DCT, TYR, TYRP1 (PMID 31785464)
- IL6 (PMID 11766126)

Mustard Gas results in increased degradation of protein:
- LAMB3, LAMC2 (PMID 18095945)
- NFKBIA (PMID 20143454)

Mustard Gas affects the localization of protein:
- GAPDH (PMID 23827652)
- RAD51 (PMID 20435105)

Mustard Gas results in increased expression of protein modified form:
- H2AX, TP53 (PMID 25102026)

Mustard Gas binds to protein:
- ALB (PMID 11428634)

Mustard Gas results in decreased phosphorylation of protein:
- BAD (PMID 16935404)

Mustard Gas results in decreased cleavage of protein:
- CASP3 (PMID 25448276)

Mustard Gas analog results in increased activity of protein:
- CAT (PMID 7894531)

Mustard Gas affects the secretion of protein:
- IL11 (PMID 33491125)

Mustard Gas results in increased expression of protein alternative form:
- POMC (PMID 8299707)

Interactions in context:
- ACE gene affects the susceptibility to Mustard Gas (PMID 18702808)
- 2-morpholin-4-yl-6-thianthren-1-yl-pyran-4-one inhibits the reaction [Mustard Gas results in increased phosphorylation of ATM protein] (PMID 22119920)
- Wortmannin inhibits the reaction [Mustard Gas results in increased phosphorylation of ATM protein] (PMID 22119920)
- N-(4-aminobutyl)-5-chloro-2-naphthalenesulfonamide inhibits the reaction [Mustard Gas results in decreased phosphorylation of BAD protein] (PMID 16935404)
- Mustard Gas inhibits the reaction [Oxygen deficiency results in increased expression of BNIP3 mRNA] (PMID 26082309)
- Mustard Gas inhibits the reaction [Oxygen deficiency results in increased expression of BNIP3 protein] (PMID 26082309)
- Quinolones inhibits the reaction [Mustard Gas inhibits the reaction [Oxygen deficiency results in increased expression of BNIP3 protein]] (PMID 26082309)
- BRCA2 protein inhibits the reaction [Mustard Gas affects the localization of RAD51 protein] (PMID 20435105)
- BRCA2 protein inhibits the reaction [Mustard Gas results in increased cleavage of CASP7 protein] (PMID 20435105)
- BRCA2 protein inhibits the reaction [Mustard Gas results in increased cleavage of CASP9 protein] (PMID 20435105)
- BRCA2 protein inhibits the reaction [Mustard Gas results in increased cleavage of PARP1 protein] (PMID 20435105)
- BRCA2 protein results in decreased susceptibility to Mustard Gas (PMID 20435105)
- CALM1 protein promotes the reaction [Mustard Gas results in increased cleavage of and results in increased activity of CASP3 protein] (PMID 16935404)
- CALM1 protein promotes the reaction [Mustard Gas results in increased cleavage of and results in increased activity of CASP6 protein] (PMID 16935404)
- CALM1 protein promotes the reaction [Mustard Gas results in increased cleavage of and results in increased activity of CASP7 protein] (PMID 16935404)
- CALM1 protein promotes the reaction [Mustard Gas results in increased cleavage of and results in increased activity of CASP8 protein] (PMID 16935404)
- CALM1 protein promotes the reaction [Mustard Gas results in increased cleavage of and results in increased activity of CASP9 protein] (PMID 16935404)
- CALM1 protein promotes the reaction [Mustard Gas results in increased cleavage of and results in increased activity of PARP1 protein] (PMID 16935404)
- benzyloxycarbonyl-isoleucyl-glutamyl-threonyl-aspartic acid fluoromethyl ketone inhibits the reaction [Mustard Gas results in increased activity of CASP3 protein] (PMID 20226831)
- CASP3 protein affects the reaction [Mustard Gas results in increased phosphorylation of LIG1 protein] (PMID 16906506)
- Cyclosporine inhibits the reaction [Mustard Gas results in increased cleavage of and results in increased activity of CASP3 protein] (PMID 16935404)
- FADD protein affects the reaction [Mustard Gas results in increased cleavage of CASP3 protein] (PMID 12482751)
- Mustard Gas promotes the reaction [CASP3 protein results in increased cleavage of CASP7 protein] (PMID 12482751)
- Mustard Gas promotes the reaction [CASP3 protein results in increased cleavage of PARP1 protein] (PMID 12482751)
- Mustard Gas results in increased cleavage of and results in increased activity of CASP3 protein (PMID 11428642, 16935404, 18161513)
- N-(4-aminobutyl)-5-chloro-2-naphthalenesulfonamide inhibits the reaction [Mustard Gas results in increased cleavage of and results in increased activity of CASP3 protein] (PMID 16935404)
- PARP1 protein affects the reaction [Mustard Gas affects the activity of CASP3 protein] (PMID 11886524)
- pifithrin inhibits the reaction [Mustard Gas results in decreased cleavage of CASP3 protein] (PMID 25448276)
- FADD protein affects the reaction [Mustard Gas promotes the reaction [CASP6 protein results in increased cleavage of LMNA protein]] (PMID 12482751)
- Mustard Gas promotes the reaction [CASP6 protein results in increased cleavage of KRT14 protein] (PMID 18342354)
- Mustard Gas promotes the reaction [CASP6 protein results in increased cleavage of KRT16 protein] (PMID 18342354)
- Mustard Gas promotes the reaction [CASP6 protein results in increased cleavage of KRT17 protein] (PMID 18342354)
- Mustard Gas results in increased cleavage of and results in increased activity of CASP6 protein (PMID 16935404)
- acetyl-aspartyl-glutamyl-valyl-aspartal inhibits the reaction [Mustard Gas results in increased cleavage of CASP7 protein] (PMID 12482751)
- FADD protein affects the reaction [Mustard Gas results in increased cleavage of CASP7 protein] (PMID 12482751)
- Mustard Gas results in increased cleavage of and results in increased activity of CASP7 protein (PMID 16935404)
- benzoylcarbonyl-aspartyl-glutamyl-valyl-aspartyl-fluoromethyl ketone inhibits the reaction [Mustard Gas results in increased activity of CASP8 protein] (PMID 20226831)
- FADD protein affects the reaction [Mustard Gas results in increased cleavage of CASP8 protein] (PMID 12482751)
- Mustard Gas results in increased cleavage of and results in increased activity of CASP8 protein (PMID 12482751, 16935404, 18161513)
- benzoylcarbonyl-aspartyl-glutamyl-valyl-aspartyl-fluoromethyl ketone inhibits the reaction [Mustard Gas results in increased activity of CASP9 protein] (PMID 20226831)
- benzyloxycarbonyl-isoleucyl-glutamyl-threonyl-aspartic acid fluoromethyl ketone inhibits the reaction [Mustard Gas results in increased activity of CASP9 protein] (PMID 20226831)
- Mustard Gas results in increased cleavage of and results in increased activity of CASP9 protein (PMID 16935404, 18161513)
- pifithrin promotes the reaction [Mustard Gas results in increased cleavage of CASP9 protein] (PMID 25448276)
- IL10 protein affects the reaction [Mustard Gas affects the expression of CD40LG mRNA] (PMID 16173061)
- Mustard Gas promotes the reaction [N-Formylmethionine Leucyl-Phenylalanine results in increased expression of CD63 protein] (PMID 22036725)
- SB 203580 inhibits the reaction [Mustard Gas promotes the reaction [N-Formylmethionine Leucyl-Phenylalanine results in increased expression of CD63 protein]] (PMID 22036725)
- PF 00477736 inhibits the reaction [Mustard Gas results in increased phosphorylation of CDK1 protein] (PMID 25448276)
- 2-morpholin-4-yl-6-thianthren-1-yl-pyran-4-one inhibits the reaction [Mustard Gas results in increased phosphorylation of CHEK1 protein] (PMID 22119920)
- 4-(4-(3-methylmorpholin-4-yl)-6-(1-(methylsulfonyl)cyclopropyl)pyrimidin-2-yl)-1H-indole inhibits the reaction [Mustard Gas results in increased phosphorylation of CHEK1 protein] (PMID 25448276)
- PF 00477736 inhibits the reaction [Mustard Gas results in increased phosphorylation of CHEK1 protein] (PMID 25448276)
- Wortmannin inhibits the reaction [Mustard Gas results in increased phosphorylation of CHEK1 protein] (PMID 22119920)
- 2-morpholin-4-yl-6-thianthren-1-yl-pyran-4-one inhibits the reaction [Mustard Gas results in increased phosphorylation of CHEK2 protein] (PMID 22119920)
- Wortmannin inhibits the reaction [Mustard Gas results in increased phosphorylation of CHEK2 protein] (PMID 22119920)
- TNF protein affects the reaction [Mustard Gas affects the expression of CXCL2 mRNA] (PMID 16173061)
- Acetaminophen promotes the reaction [Mustard Gas results in increased secretion of CXCL8 protein] (PMID 31048000)
- Berberine inhibits the reaction [Mustard Gas results in increased secretion of CXCL8 protein] (PMID 28916288)
- Calcitriol inhibits the reaction [Mustard Gas results in increased secretion of CXCL8 protein] (PMID 12753408)
- Celecoxib inhibits the reaction [Mustard Gas results in increased secretion of CXCL8 protein] (PMID 31048000)
- Diclofenac promotes the reaction [Mustard Gas results in increased secretion of CXCL8 protein] (PMID 31048000)
- IL10 protein inhibits the reaction [Mustard Gas results in increased expression of CXCL8 protein] (PMID 16173061)
- Indomethacin inhibits the reaction [Mustard Gas results in increased secretion of CXCL8 protein] (PMID 31048000)
- MAPK14 mutant form inhibits the reaction [Mustard Gas results in increased expression of CXCL8 protein] (PMID 20143454)
- MAPK14 protein affects the reaction [Mustard Gas results in increased expression of CXCL8 mRNA] (PMID 23851002)
- MAPK14 protein affects the reaction [Mustard Gas results in increased secretion of CXCL8 protein] (PMID 23851002)
- NFKB1 mutant form promotes the reaction [Mustard Gas results in increased expression of CXCL8 protein] (PMID 20143454)
- Roxithromycin inhibits the reaction [Mustard Gas results in increased expression of CXCL8 mRNA] (PMID 17524151)
- Roxithromycin inhibits the reaction [Mustard Gas results in increased expression of CXCL8 protein] (PMID 17524151)
- SB 203580 inhibits the reaction [Mustard Gas results in increased expression of CXCL8 protein] (PMID 15251176, 20143454)
- SB 203580 inhibits the reaction [Mustard Gas results in increased secretion of CXCL8 protein] (PMID 22036725)
- Silybin analog inhibits the reaction [Mustard Gas results in increased secretion of CXCL8 protein] (PMID 23810508)
- TNF protein affects the reaction [Mustard Gas affects the expression of CXCL8 mRNA] (PMID 16173061)
- TNF protein promotes the reaction [Mustard Gas results in increased expression of CXCL8 protein] (PMID 16173061)
- Tosyllysine Chloromethyl Ketone inhibits the reaction [Mustard Gas results in increased expression of CXCL8 protein] (PMID 12083423)
- IL10 protein affects the reaction [Mustard Gas affects the expression of ERBB4 mRNA] (PMID 16173061)
- FADD protein affects the reaction [Mustard Gas results in increased cleavage of PARP1 protein] (PMID 12482751)
- IL10 protein affects the reaction [Mustard Gas affects the expression of FAS mRNA] (PMID 16173061)
- IL10 protein affects the reaction [Mustard Gas affects the expression of FASLG mRNA] (PMID 16173061)
- TNF protein affects the reaction [Mustard Gas affects the expression of FASLG mRNA] (PMID 16173061)
- TNF protein affects the reaction [Mustard Gas affects the expression of FGF7 mRNA] (PMID 16173061)
- IL10 protein affects the reaction [Mustard Gas affects the expression of FGF8 mRNA] (PMID 16173061)
- IL10 protein affects the reaction [Mustard Gas affects the expression of FGF9 mRNA] (PMID 16173061)
- [Mustard Gas results in increased alkylation of Dexamethasone] which results in increased expression of FKBP5 mRNA (PMID 31515601)
- TNF protein affects the reaction [Mustard Gas affects the expression of GDF1 mRNA] (PMID 16173061)
- Mustard Gas results in increased expression of and results in increased activity of GLB1 protein (PMID 33491125)
- pifithrin promotes the reaction [Mustard Gas results in increased phosphorylation of H2AX protein] (PMID 25448276)
- Mustard Gas inhibits the reaction [Oxygen deficiency results in increased expression of and results in increased stability of HIF1A protein] (PMID 26082309)
- Quinolones inhibits the reaction [Mustard Gas inhibits the reaction [Oxygen deficiency results in increased stability of HIF1A protein]] (PMID 26082309)
- [Mustard Gas results in increased alkylation of Dexamethasone] which results in decreased expression of HLA-DRB1 mRNA (PMID 31515601)
- IL10 protein affects the reaction [Mustard Gas affects the expression of IL3 mRNA] (PMID 16173061)
- IL10 protein affects the reaction [Mustard Gas affects the expression of KDR mRNA] (PMID 16173061)
- IL10 protein affects the reaction [Mustard Gas affects the expression of NOTCH2 mRNA] (PMID 16173061)
- IL10 protein affects the reaction [Mustard Gas affects the expression of NTF3 mRNA] (PMID 16173061)
- IL10 protein affects the reaction [Mustard Gas affects the expression of PDCD10 mRNA] (PMID 16173061)
- IL10 protein affects the reaction [Mustard Gas affects the expression of PDGFA mRNA] (PMID 16173061)
- IL10 protein affects the reaction [Mustard Gas affects the expression of PDGFRB mRNA] (PMID 16173061)
- IL10 protein affects the reaction [Mustard Gas affects the expression of TNFB mRNA] (PMID 16173061)
- IL10 protein affects the reaction [Mustard Gas affects the expression of TNFRSF10A mRNA] (PMID 16173061)
- IL10 protein affects the reaction [Mustard Gas affects the expression of VEGFB mRNA] (PMID 16173061)
- IL10 protein affects the reaction [Mustard Gas affects the expression of VEGFC mRNA] (PMID 16173061)
- IL10 protein inhibits the reaction [Mustard Gas results in increased expression of IL6 protein] (PMID 16173061)
- TNF protein affects the reaction [Mustard Gas affects the expression of IL13 mRNA] (PMID 16173061)
- MAPK14 protein affects the reaction [Mustard Gas results in increased secretion of IL1B protein] (PMID 23851002)
- Roxithromycin inhibits the reaction [Mustard Gas results in increased expression of IL1B mRNA] (PMID 17524151)
- Roxithromycin inhibits the reaction [Mustard Gas results in increased expression of IL1B protein] (PMID 17524151)
- SB 203580 inhibits the reaction [Mustard Gas results in increased expression of IL1B protein] (PMID 15251176)
- [Mustard Gas results in increased alkylation of Dexamethasone] which results in increased expression of IL1R2 mRNA (PMID 31515601)
- Acetaminophen promotes the reaction [Mustard Gas results in increased secretion of IL6 protein] (PMID 31048000)
- Berberine inhibits the reaction [Mustard Gas results in increased secretion of IL6 protein] (PMID 28916288)
- Calcitriol inhibits the reaction [Mustard Gas results in increased secretion of IL6 protein] (PMID 12753408)
- Celecoxib inhibits the reaction [Mustard Gas results in increased secretion of IL6 protein] (PMID 31048000)
- Diclofenac inhibits the reaction [Mustard Gas results in increased secretion of IL6 protein] (PMID 31048000)
